ZNF629 (Homo sapiens): relations recorded in Comparative Toxicogenomics Database
Gene-to-gene relations here were derived automatically, often by joining two papers through a shared chemical. They need not mean that one gene acts on the other.

ZNF629 has its expression controlled by IFNA1 [PMID 20370541]; IFNA13 [PMID 20370541].
ZNF629 has its state changed by OGA.
ZNF629 is affected by FR900359 [PMID 37730182]; acrylamide [PMID 32763439]; benzo[e]pyrene [PMID 30157460]; copper(II) sulfate [PMID 19549813]; cyclosporin A [PMID 25562108, 27989131]; dicrotophos [PMID 28302478]; enzyme inhibitor [PMID 23301498]; iron dichloride [PMID 35984750]; lead(0) [PMID 28903495]; leflunomide [PMID 28988120]; methapyrilene [PMID 30157460]; perfluorohexanesulfonic acid [PMID 25812627]; perfluorononanoic acid [PMID 25812627]; perfluorooctane-1-sulfonic acid [PMID 25812627]; perfluorooctanoic acid [PMID 25812627]; urethane [PMID 28818685]; valproic acid [PMID 28001369, 29154799]; zidovudine [PMID 20370541].